Curated chemical-gene interactions, Comparative Toxicogenomics Database
Organism: Homo sapiens

The compound results in decreased expression of protein:
- AIFM2, FTH1, GPX4, HMOX1, NFE2L2, NFKBIA, SLC7A11 (PMID 37716422)
- BCL9, CCND1, CTNNB1, SQSTM1, WNT3A (PMID 31112718)
- AGRN, MYC (PMID 36620879)
- BCL2, BIRC5 (PMID 23700110)
- LDHA, MMP9 (PMID 37994612)

The compound results in increased expression of protein:
- IL1B, IL6, SLC11A2, TFRC, TNF (PMID 37716422)
- BAX, BECN1, TP53 (PMID 31112718)
- BCL2L11 (PMID 23700110)

The compound results in increased expression of mRNA:
- GPX4, PTGS2 (PMID 37716422)
- NRAS, TP53 (PMID 11489473)

The compound results in decreased expression of mRNA:
- AGRN (PMID 36620879)
- MYC (PMID 11489473)
- SLC7A11 (PMID 37716422)

The compound results in increased cleavage of protein:
- CASP3, PARP1 (PMID 23700110)
- CASP9 (PMID 31112718)

The compound results in decreased phosphorylation of protein:
- AKT1 (PMID 31112718)

The compound analog results in decreased activity of protein:
- TOP1 (PMID 21194615)

Interactions in context:
- AGRN protein inhibits the reaction [the compound results in decreased expression of BCL2 protein] (PMID 36620879)
- AGRN protein inhibits the reaction [the compound results in decreased expression of CTNNB1 protein] (PMID 36620879)
- AGRN protein inhibits the reaction [the compound results in decreased expression of MYC protein] (PMID 36620879)
- AGRN protein inhibits the reaction [the compound results in increased expression of BAX protein] (PMID 36620879)
- BCL9 protein inhibits the reaction [the compound results in increased expression of BAX protein] (PMID 31112718)
- Arsenic Trioxide promotes the reaction [the compound results in decreased expression of BCL2 protein] (PMID 23700110)
- BCL9 protein inhibits the reaction [the compound results in decreased expression of BCL2 protein] (PMID 31112718)
- the compound promotes the reaction [Arsenic Trioxide results in decreased expression of BCL2 protein] (PMID 23700110)
- Arsenic Trioxide promotes the reaction [the compound results in increased expression of BCL2L11 protein] (PMID 23700110)
- the compound promotes the reaction [Arsenic Trioxide results in increased expression of BCL2L11 protein] (PMID 23700110)
- BCL9 protein inhibits the reaction [the compound results in decreased expression of CCND1 protein] (PMID 31112718)
- BCL9 protein inhibits the reaction [the compound results in decreased expression of SQSTM1 protein] (PMID 31112718)
- BCL9 protein inhibits the reaction [the compound results in increased cleavage of CASP3 protein] (PMID 31112718)
- BCL9 protein inhibits the reaction [the compound results in increased cleavage of CASP9 protein] (PMID 31112718)
- BCL9 protein inhibits the reaction [the compound results in increased expression of BECN1 protein] (PMID 31112718)
- BCL9 protein inhibits the reaction [the compound results in increased expression of TP53 protein] (PMID 31112718)
- Arsenic Trioxide promotes the reaction [the compound results in decreased expression of BIRC5 protein] (PMID 23700110)
- the compound promotes the reaction [Arsenic Trioxide results in decreased expression of BIRC5 protein] (PMID 23700110)
- Arsenic Trioxide promotes the reaction [the compound results in increased cleavage of CASP3 protein] (PMID 23700110)
- the compound promotes the reaction [Arsenic Trioxide results in increased cleavage of CASP3 protein] (PMID 23700110)
- the compound inhibits the reaction [sodium arsenite results in increased expression of CCND1 protein] (PMID 39201564)
- the compound inhibits the reaction [sodium arsenite results in decreased expression of CDH1 protein] (PMID 39201564)
- 2-tert-butylhydroquinone inhibits the reaction [the compound results in decreased expression of GPX4 mRNA] (PMID 37716422)
- 2-tert-butylhydroquinone inhibits the reaction [the compound results in decreased expression of GPX4 protein] (PMID 37716422)
- Sodium Selenite inhibits the reaction [the compound results in decreased expression of GPX4 protein] (PMID 37716422)
- the compound inhibits the reaction [Arsenic Trioxide results in decreased localization of KCNH2 protein] (PMID 23103450)
- the compound results in increased expression of and results in increased activity of KCNH2 protein (PMID 23103450)
- LDHA protein inhibits the reaction [the compound results in decreased expression of MMP9 protein] (PMID 37994612)
- LDHA protein inhibits the reaction [the compound results in decreased expression of MYC protein] (PMID 37994612)
- the compound affects the reaction [LIMS1 mRNA alternative form affects the expression of LDHA protein] (PMID 37994612)
- LIMS1 mRNA alternative form inhibits the reaction [the compound results in decreased expression of MMP9 protein] (PMID 37994612)
- LIMS1 mRNA alternative form inhibits the reaction [the compound results in decreased expression of MYC protein] (PMID 37994612)
- the compound affects the reaction [LIMS1 mRNA alternative form affects the expression of MIR1179 mRNA] (PMID 37994612)
- the compound affects the reaction [LIMS1 mRNA alternative form affects the expression of MMP9 protein] (PMID 37994612)
- the compound affects the reaction [LIMS1 mRNA alternative form affects the expression of MYC protein] (PMID 37994612)
- 2-tert-butylhydroquinone inhibits the reaction [the compound results in decreased expression of NFE2L2 protein] (PMID 37716422)
- the compound inhibits the reaction [sodium arsenite results in increased expression of NLRP3 protein] (PMID 39201564)
- the compound inhibits the reaction [sodium arsenite results in increased expression of NOX2 protein] (PMID 39201564)
- Arsenic Trioxide promotes the reaction [the compound results in increased cleavage of PARP1 protein] (PMID 23700110)
- the compound promotes the reaction [Arsenic Trioxide results in increased cleavage of PARP1 protein] (PMID 23700110)
- the compound inhibits the reaction [sodium arsenite results in increased expression of PCNA protein] (PMID 39201564)
- 2-tert-butylhydroquinone inhibits the reaction [the compound results in decreased expression of SLC7A11 mRNA] (PMID 37716422)
- 2-tert-butylhydroquinone inhibits the reaction [the compound results in decreased expression of SLC7A11 protein] (PMID 37716422)
- the compound inhibits the reaction [sodium arsenite results in increased expression of VEGFA protein] (PMID 39201564)
- the compound inhibits the reaction [sodium arsenite results in decreased expression of VIM protein] (PMID 39201564)

Effects on cell and tissue processes:
- Arsenic Trioxide promotes the reaction [the compound results in decreased activation of protein kinase B activity], in Myeloid Progenitor Cells, Cell Line, Tumor (PMID 23700110)
- the compound promotes the reaction [Arsenic Trioxide results in decreased activation of protein kinase B activity], in Myeloid Progenitor Cells, Cell Line, Tumor (PMID 23700110)
- the compound results in decreased activation of protein kinase B activity, in Myeloid Progenitor Cells, Cell Line, Tumor (PMID 23700110)
- AGRN protein inhibits the reaction [the compound results in increased apoptotic process], in HCT116 Cells (PMID 36620879)
- AGRN protein inhibits the reaction [the compound results in increased apoptotic process], in Colon, Cell Line, Tumor (PMID 36620879)
- BCL9 protein inhibits the reaction [the compound results in increased apoptotic process], in Neuroglia, Cell Line, Tumor (PMID 31112718)
- the compound results in increased apoptotic process, in Neuroglia, Cell Line, Tumor (PMID 31112718)
- the compound results in increased apoptotic process, in HCT116 Cells (PMID 36620879)
- the compound results in increased apoptotic process, in Colon, Cell Line, Tumor (PMID 36620879)
- LDHA protein inhibits the reaction [[the compound affects ATP metabolic process] which results in decreased abundance of Adenosine Triphosphate], in Hepatocytes, Cell Line, Tumor (PMID 37994612)
- LIMS1 mRNA alternative form inhibits the reaction [[the compound affects ATP metabolic process] which results in decreased abundance of Adenosine Triphosphate], in Hepatocytes, Cell Line, Tumor (PMID 37994612)
- the compound affects ATP metabolic process, in Hepatocytes, Cell Line, Tumor (PMID 37994612)
- [the compound affects ATP metabolic process] which results in decreased abundance of Adenosine Triphosphate, in Hepatocytes, Cell Line, Tumor (PMID 37994612)
- the compound results in increased autophagy, in Neuroglia, Cell Line, Tumor (PMID 31112718)
- AGRN protein inhibits the reaction [the compound results in decreased cell chemotaxis], in HCT116 Cells (PMID 36620879)
- AGRN protein inhibits the reaction [the compound results in decreased cell chemotaxis], in Colon, Cell Line, Tumor (PMID 36620879)
- LDHA protein inhibits the reaction [the compound results in decreased cell chemotaxis], in Hepatocytes, Cell Line, Tumor (PMID 37994612)
- LIMS1 mRNA alternative form inhibits the reaction [the compound results in decreased cell chemotaxis], in Hepatocytes, Cell Line, Tumor (PMID 37994612)
- the compound results in decreased cell chemotaxis, in HCT116 Cells (PMID 36620879)
- the compound results in decreased cell chemotaxis, in Colon, Cell Line, Tumor (PMID 36620879)
- the compound results in decreased cell chemotaxis, in Hepatocytes, Cell Line, Tumor (PMID 37994612)
- AGRN protein inhibits the reaction [the compound results in decreased cell migration], in HCT116 Cells (PMID 36620879)
- AGRN protein inhibits the reaction [the compound results in decreased cell migration], in Colon, Cell Line, Tumor (PMID 36620879)
- the compound results in decreased cell migration, in HCT116 Cells (PMID 36620879)
- the compound results in decreased cell migration, in Colon, Cell Line, Tumor (PMID 36620879)
- AGRN protein inhibits the reaction [the compound results in decreased cell population proliferation], in HCT116 Cells (PMID 36620879)
- AGRN protein inhibits the reaction [the compound results in decreased cell population proliferation], in Colon, Cell Line, Tumor (PMID 36620879)
- BCL9 protein inhibits the reaction [the compound results in decreased cell population proliferation], in Neuroglia, Cell Line, Tumor (PMID 31112718)
- LDHA protein inhibits the reaction [the compound results in decreased cell population proliferation], in Hepatocytes, Cell Line, Tumor (PMID 37994612)
- LIMS1 mRNA alternative form inhibits the reaction [the compound results in decreased cell population proliferation], in Hepatocytes, Cell Line, Tumor (PMID 37994612)
- the compound affects the reaction [LIMS1 mRNA alternative form affects cell population proliferation], in Hepatocytes, Cell Line, Tumor (PMID 37994612)
- the compound results in decreased cell population proliferation, in Neuroglia, Cell Line, Tumor (PMID 31112718)
- the compound results in decreased cell population proliferation, in HCT116 Cells (PMID 36620879)
- the compound results in decreased cell population proliferation, in Colon, Cell Line, Tumor (PMID 36620879)
- the compound results in decreased cell population proliferation, in Hepatocytes, Cell Line, Tumor (PMID 37994612)
- AGRN protein inhibits the reaction [the compound results in decreased cellular metabolic process], in HCT116 Cells (PMID 36620879)
- AGRN protein inhibits the reaction [the compound results in decreased cellular metabolic process], in Colon, Cell Line, Tumor (PMID 36620879)
- LDHA protein inhibits the reaction [the compound results in decreased cellular metabolic process], in Hepatocytes, Cell Line, Tumor (PMID 37994612)
- LIMS1 mRNA alternative form inhibits the reaction [the compound results in decreased cellular metabolic process], in Hepatocytes, Cell Line, Tumor (PMID 37994612)
- the compound results in decreased cellular metabolic process, in Neuroglia, Cell Line, Tumor (PMID 31112718)
- the compound results in decreased cellular metabolic process, in HCT116 Cells (PMID 36620879)
- the compound results in decreased cellular metabolic process, in Colon, Cell Line, Tumor (PMID 36620879)
- the compound results in decreased cellular metabolic process, in Hepatocytes, Cell Line, Tumor (PMID 37994612)
- LDHA protein inhibits the reaction [[the compound affects glucose metabolic process] which results in decreased metabolism of Glucose], in Hepatocytes, Cell Line, Tumor (PMID 37994612)
- LIMS1 mRNA alternative form inhibits the reaction [[the compound affects glucose metabolic process] which results in decreased metabolism of Glucose], in Hepatocytes, Cell Line, Tumor (PMID 37994612)
- the compound affects glucose metabolic process, in Hepatocytes, Cell Line, Tumor (PMID 37994612)
- [the compound affects glucose metabolic process] which results in decreased metabolism of Glucose, in Hepatocytes, Cell Line, Tumor (PMID 37994612)
- LDHA protein inhibits the reaction [[the compound affects lactate metabolic process] which results in decreased abundance of Lactic Acid], in Hepatocytes, Cell Line, Tumor (PMID 37994612)
- LIMS1 mRNA alternative form inhibits the reaction [[the compound affects lactate metabolic process] which results in decreased abundance of Lactic Acid], in Hepatocytes, Cell Line, Tumor (PMID 37994612)
- the compound affects lactate metabolic process, in Hepatocytes, Cell Line, Tumor (PMID 37994612)
- [the compound affects lactate metabolic process] which results in decreased abundance of Lactic Acid, in Hepatocytes, Cell Line, Tumor (PMID 37994612)
- Arsenic Trioxide promotes the reaction [the compound results in increased positive regulation of apoptotic process], in Myeloid Progenitor Cells, Cell Line, Tumor (PMID 23700110)
- the compound promotes the reaction [Arsenic Trioxide results in increased positive regulation of apoptotic process], in Myeloid Progenitor Cells, Cell Line, Tumor (PMID 23700110)
- the compound results in increased positive regulation of apoptotic process, in Myeloid Progenitor Cells, Cell Line, Tumor (PMID 23700110)
- the compound inhibits the reaction [sodium arsenite results in increased positive regulation of cell cycle phase transition], in Ureter, Epithelial Cells, Cell Line, Transformed (PMID 39201564)
- Arsenic Trioxide promotes the reaction [the compound results in decreased positive regulation of cell population proliferation], in Myeloid Progenitor Cells, Cell Line, Tumor (PMID 23700110)
- the compound promotes the reaction [Arsenic Trioxide results in decreased positive regulation of cell population proliferation], in Myeloid Progenitor Cells, Cell Line, Tumor (PMID 23700110)
- the compound results in decreased positive regulation of cell population proliferation, in Myeloid Progenitor Cells, Cell Line, Tumor (PMID 23700110)
- the compound results in decreased positive regulation of cell population proliferation, in Bone Marrow, Leukocytes, Cells, Cultured (PMID 23700110)
- the compound results in increased positive regulation of delayed rectifier potassium channel activity, in Myocytes, Cardiac (PMID 23103450)
- the compound results in increased positive regulation of delayed rectifier potassium channel activity, in Cells, Cultured (PMID 23103450)
- the compound inhibits the reaction [sodium arsenite results in increased positive regulation of reactive oxygen species biosynthetic process], in Ureter, Epithelial Cells, Cell Line, Transformed (PMID 39201564)

Compound: Matrines (MeSH D000093842)
